Reaction: Phosphatidylcholine(20:5(5Z,8Z,11Z,14Z,17Z)/20:3(8Z,11Z,14Z)) + 2 Ferrocytochrome b5 + O2 = Phosphatidylcholine(20:5(5Z,8Z,11Z,14Z,17Z)/20:4(5Z,8Z,11Z,14Z)) + 2 Ferricytochrome b5 + 2 H2O
Not balanced or not checked.

The same reaction in each source database:
- BiGG: 2 H2O H2O + 2 Ferricytochrome b5 + Phosphatidylcholine(20:5(5Z,8Z,11Z,14Z,17Z)/20:4(5Z,8Z,11Z,14Z)) = 2 H+ + O2 O2 + 2 Ferrocytochrome b5 + Phosphatidylcholine(20:5(5Z,8Z,11Z,14Z,17Z)/20:3(8Z,11Z,14Z))

Names: Delta 5 desaturase (20:5(5Z,8Z,11Z,14Z,17Z)/20:4(5z,8Z,11Z,14Z))(PC sn-2)

Source identifiers: BiGG PCD5DS_EPA_ARA_sn2_c
MetaNetX MNXR160339
